leucine-zipper-like transcriptional regulator 1
KEGG ortholog K23330
Symbol: LZTR1

## Diseases
  Noonan syndrome and related disorders (H00523)
  Noonan syndrome (H01738)
  Schwannomatosis (H02945)

## Functional classification
  KEGG Orthology (KO) > Brite Hierarchies > Protein families: genetic information processing > Ubiquitin system
  Ubiquitin system > Ubiquitin ligases (E3) > Multi subunit type E3 > Cul3 complex > Adoptor and target recognizing subunit (BTB)

## Genes in model organisms
  Homo sapiens (human): LZTR1
  Mus musculus (house mouse): Lztr1
  Drosophila melanogaster (fruit fly): Lztr1
  Rattus norvegicus (rat): Lztr1
  Danio rerio (zebrafish): lztr1

## References
  Kurahashi H et al. Isolation and characterization of a novel gene deleted in DiGeorge syndrome. Hum Mol Genet 4:541-9 (1995) PMID:7633402
